Increase, Necrosis
Key event 1607, AOP-Wiki

Level of organisation: Tissue
Upstream events: Increase, Lipid peroxidation
Downstream events: Increased, Kidney Failure

Part of:
- Oxidation and antagonism of reduced glutathione leading to mortality via acute renal failure (AOP 413, as key event)